Curated chemical-gene interactions, Comparative Toxicogenomics Database
Organism: Rattus norvegicus

The compound results in increased expression of mRNA:
- Atp2a2, Myh6, Thrb (PMID 11577024)

The compound results in decreased expression of mRNA:
- Myh7 (PMID 11577024)

Compound: GC 1 compound (MeSH C413355)
